MNXR205539: reaction in the MetaNetX namespace

Reaction: (13Z)-docosenoyl-CoA (MNXM1103851) + cholesterol (MNXM726122) = Cholest-5-En-3B-Yl (13Z-Docosenoate) (MNXM1560537) + CoA (MNXM727276)
Mass and charge balanced.
Compounds:
- (13Z)-docosenoyl-CoA (MNXM1103851; chebi:74068), C43H72N7O17P3S, charge -4, SMILES CCCCCCCC/C=C\CCCCCCCCCCCC(=O)SCCNC(=O)CCNC(=O)[C@H](O)C(C)(C)COP(=O)([O-])OP(=O)([O-])OC[C@H]1O[C@@H](N2C=NC3=C2N=CN=C3N)[C@H](O)[C@@H]1OP(=O)([O-])[O-]
- cholesterol (MNXM726122; chebi:16113), C27H46O, charge 0, SMILES CC(C)CCC[C@@H](C)[C@H]1CC[C@H]2[C@@H]3CC=C4C[C@@H](O)CC[C@]4(C)[C@H]3CC[C@]12C
- Cholest-5-En-3B-Yl (13Z-Docosenoate) (MNXM1560537; vmhM:M01462), C49H86O2, charge 0, SMILES CCCCCCCCC=CCCCCCCCCCCCC(=O)OC1CCC2(C)C(=CCC3C2CCC2(C)C(C(C)CCCC(C)C)CCC32)C1
- CoA (MNXM727276; chebi:57287), C21H32N7O16P3S, charge -4, SMILES CC(C)(COP(=O)([O-])OP(=O)([O-])OC[C@H]1O[C@@H](N2C=NC3=C2N=CN=C3N)[C@H](O)[C@@H]1OP(=O)([O-])[O-])[C@@H](O)C(=O)NCCC(=O)NCCS

The same reaction in each source database:
- VMH HMR_3654: cholesterol + cis-13-docosenoyl-CoA => Coenzyme A + Cholest-5-En-3B-Yl (13Z-Docosenoate)
